# The Drug/Metabolite Transporter (DMT) Superfamily (TC 2.A.7)

Transporter Classification Database family. Class 2: Electrochemical Potential-driven Transporters; subclass 2.A: Porters (uniporters, symporters, antiporters). Superfamily: Drug/Metabolite Transporter (DMT) Superfamily.

The DMT Superfamily consists of 44 recognized families, each, in general, with a characteristic function, size and topology (Jack et al., 2001; Västermark et al., 2011). These phylogenetic families will be presented and described below; references, when available, will be provided, and representative well-characterized proteins, when available, will be tabulated. Lolkema et al. (2008) have presented bioinformatic analysis of prokaryotic members of the DMT (DUF606) superfamily concerning evolution of the antiparallel arrangements of the two homologous 5TMS domains. The primordial SMR-type permeases may have resulted from duplication of a 2 TMS-encoding genetic element, which added one TMS to give five TMSs, and then duplicated to give 10 TMS proteins: 2 → 4 → 5 → 10 (TMSs), (Lam et al., 2011). One member of the SMR-2 family (2.A.7.22.2) is a lipid (isoprenoid) flippase (Yan et al., 2007; Contreras et al., 2010). Most nucleotide-sugar transporter in the endoplasmic reticulum and Golgi of eukaryotic cells are members of the DMT superfamily (Song 2013). Nucleotide-sugar transport into the Mammalian Golgi has been reviewed (Maszczak-Seneczko et al. 2022). DMT porters have the DMT fold (Ferrada and Superti-Furga 2022). Genetic editing of tomato golgi-localized nucleotide sugar transporter 1.1 promotes immunity against Phytophthora infestans (He et al. 2025).

2.A.7.1 The 4 TMS Small Multidrug Resistance (SMR) Family

SMR family pumps are prokaryotic transport systems consisting of homodimeric or heterodimeric structures (Chung and Saier, 2001; Bay et al., 2007; Bay and Turner 2009). The subunits of these systems are of 100-120 amino acid residues in length and span the membrane as α-helices four times. Functionally characterized members of the SMR family catalyze multidrug efflux driven drug:H+ antiport where the proton motive force provides the driving force for drug efflux. The drugs transported are generally cationic, and a simple cation antiport mechanism involving the conserved Glu-14 has been proposed (Yerushalmi and Schuldiner, 2000). This mechanism suggests a requisite, mutually exclusive occupancy of Glu-14, providing a simple explanation for coupling the movement of two positively charged molecules. One system (YdgEF of E. coli; TC# 2.A.7.1.8) is reported to confer resistance to anionic detergents (Nishino and Yamaguchi, 2001). See 2.A.7.1.1 for substrates transporter by SMR systems (Lucero et al. 2023).

The 3-D structure of the dimeric EmrE shows opposite orientation of the two subunits in the membrane (Chen et al., 2007). The first three transmembrane helices from each monomer surround the substrate binding chamber, whereas the fourth helices participate only in dimer formation. Selenomethionine markers clearly indicate an antiparallel orientation for the monomers, supporting a 'dual topology' model. On the basis of available structural data, a model for the proton-dependent drug efflux mechanism of EmrE was proposed. Interestingly, Nasie et al., (2010) suggest that EmrE can insert randomly in two orientations and can exhibit activity in both the parallel and antiparallel orientations. The orientation of small multidrug resistance transporter subunits in the membrane correlate with the positive-inside rule (Kolbusz et al., 2010). A comprehensive review of the classes of efflux pump inhibitors from various sources, highlighting their structure-activity relationships, which can be useful for medicinal chemists in the pursuit of novel efflux pump inhibitors, has appeared (Durães et al. 2018). Drug metabolising enzymes and transporters in the paediatric duodenum have been quantitated (Goelen et al. 2023). Members of the SMRGdx subtype can export the degradation products of metformin, helping bacteria adapt to high environmental levels of the commonly prescribed diabetes medication (Short 2024).

2.A.7.2 The 5 TMS Bacterial/Archaeal Transporter (BAT) Family

The BAT family consists of 5 TMS proteins from bacteria and archaea. None of these proteins is functionally characterized.

2.A.7.3 The 10 TMS Drug/Metabolite Exporter (DME) Family

The DME family is a large family of integral membrane proteins with sizes ranging from 287 to 310 amino acyl residues and exhibiting 10 putative α-helical transmembrane spanners (TMSs). These proteins are derived from phylogenetically divergent bacteria and archaea, and B. subtilis, E. coli, S. coelicolor and A. fulgidus have multiple paralogues. Distant eukaryotic homologues are more closely related to DME family members than to other DM superfamily members can be found (i.e., the Riken gene product of the mouse (BAC31006)).

Proteins of the DME family evidently arose by an internal gene duplication event as the first halves of these proteins are homologous to the second halves. One of these prokaryotic proteins, YdeD, is functionally characterized and exports cysteine metabolites in E. coli. Another, RhtA of E. coli, exports threonine and homoserine. A third, Sam of Rickettsia prowazekii, takes up S-adenosylmethionine (TC #3.A.7.3.7; Tucker et al., 2003). In addition, several members of the DME family have been implicated in solute transport. Thus, the MttP protein of the archaeon, Methanosarcina barkeri, may transport methylamine (Ferguson and Krzycki, 1997); MadN is encoded within the malonate utilization operon of Malonomonas rubra and may be an acetate efflux pump, and PecM is encoded within a locus of Erwinia chrysanthemi controlling pectinase, cellulase and blue pigment production and might export the pigment indigoidine, produced by gene products encoded in the pecM operon. The PecM protein has been shown experimentally to exhibit a 10 TMS topology (Rouanet and Nasser, 2001).

2.A.7.4 The Plant Drug/Metabolite Exporter (P-DME) Family

The P-DME (UMAMIT) family is a large subset of the DME family. All of these proteins are derived from plants, and they cluster loosely together on a phylogenetic tree that includes all members of the DME and P-DME families. All of these proteins are predicted by various methods to have 10 TMSs. If this suggestion proves to be correct, then the two halves of these proteins will have opposite orientation in the membrane. The P-DME family members have been called UMAMIT, and form large gene families in Arabidopsis (47 members) and rice (53 members). The few characterized members from Arabidopsis mediate amino acid export from the cytosol, with two of them shown to function as facilitators. They can be found in the plasma membrane (Ladwig et al 2012, Muller et al 2015, Besnard et al 2016, 2018) or the vacuolar membrane (Ranocha et al, 2010, Besnard et al 2018). They play multiple role in amino acid translocation between the organs of the plants, e.g. from leaves to seeds or to roots”.

2.A.7.5 The Glucose/Ribose Porter (GRP) Family

The glucose/ribose uptake (GRU) family includes two functionally characterized members, a glucose uptake permease of Staphylococcus xylosus, and a probable ribose uptake permease of Lactobacillus sakei. Both proteins probably function by H+ symport.

2.A.7.6 The L-Rhamnose Transporter (RhaT) Family

The RhaT family includes only 2 proteins, the rhamnose:H+ symporters of E. coli and Salmonella typhimurium, both of which have been functionally characterized. The RhaT proteins of both species are 344 aas long with 10 putative TMSs.

2.A.7.7 The Chloramphenicol-Sensitivity Protein (RarD) Family

No member of the RarD family is functionally characterized. Members of the family are from Gram-negative bacteria, Gram-positive bacteria and possibly archaea. They vary in size from 250-300 residues. They exhibit 10 TMSs.

2.A.7.8 The Caenorhabditis elegans ORF (CEO) Family

The CEO family is a small family of 6 paralogues encoded within the genome of C. elegans. None of these proteins is functionally characterized.

2.A.7.9 The Triose-phosphate Transporter (TPT) Family

Functionally characterized members of the former TPT family are derived from the inner envelope membranes of chloroplasts and nongreen plastids of plants. However, homologues are also present in yeast. Saccharomyces cerevisiae has three functionally uncharacterized TPT paralogues encoded within its genome. Under normal physiological conditions, chloroplast TPTs mediate a strict antiport of substrates, frequently exchanging an organic three carbon compound phosphate ester for inorganic phosphate (Pi). Normally, a triose-phosphate, 3-phosphoglycerate, or another phosphorylated C3 compound made in the chloroplast during photosynthesis, exits the organelle into the cytoplasm of the plant cell in exchange for Pi. These transporters are members of a subfamily, the TPT subfamily within the TPT family. Experiments with reconstituted translocators in artificial membranes indicate that transport can also occur by a channel-like uniport mechanism with up to 10-fold higher transport rates. Channel opening may be induced by a membrane potential of large magnitude and/or by high substrate concentrations. Nongreen plastid and chloroplast carriers, such as those from maize endosperm and root membranes, mediate transport of C3 compounds phosphorylated at carbon atom 2, particularly phosphoenolpyruvate, in exchange for Pi. These are the phosphoenolpyruvate:Pi antiporters (the PPT subfamily). Glucose-6-P has also been shown to be a substrate of some plastid translocators (the GPT subfamily). These three subfamilies of proteins (TPT, PPT and GPT) are divergent in sequence as well as substrate specificity, but their substrate specificities overlap.

Each TPT family protein consists of about 400-450 amino acyl residues with 5-8 putative transmembrane α-helical spanners TMSs). The actual number has been proposed to be 6 for the plant proteins as for mitochondrial carriers (TC# 2.A.29) and members of several other transporter families. However, proteins of the TPT family do not exhibit significant sequence similarity with the latter proteins, and there is no evidence for an internal repeat sequence. TPT proteins may exist as homodimers in the membrane.

The generalized reaction catalyzed by the proteins of the TPT family is:

organic phosphate ester (in) + Pi (out) ⇌ organic phosphate ester (out) + Pi (in).

2.A.7.10 The UDP-N-Acetylglucosamine:UMP Antiporter (UAA) Family

Nucleotide-sugar transporters (NSTs) are found in the Golgi apparatus and the endoplasmic reticulum of eukaryotic cells. Members of the family have been sequenced from yeast, protozoans and animals. Animals such as C. elegans possess many of these transporters. Humans have at least two closely related isoforms of the UDP-galactose:UMP exchange transporter.

NSTs generally appear to function by antiport mechanisms, exchanging a nucleotide-sugar for a nucleotide. Thus, CMP-sialic acid is exchanged for CMP; GDP-mannose is preferentially exchanged for GMP, and UDP-galactose and UDP-N-acetylglucosamine are exchanged for UMP (or possibly UDP). Other nucleotide sugars (e.g., GDP-fucose, UDP-xylose, UDP-glucose, UDP-N-acetylgalactosamine, etc.) may also be transported in exchange for various nucleotides, but their transporters have not been molecularly characterized. Each compound appears to be translocated by its own transport protein. Transport allows the compound, synthesized in the cytoplasm, to be exported to the lumen of the Golgi apparatus or the endoplasmic reticulum where it is used for the synthesis of glycoproteins and glycolipids. Comparable transport proteins exist for ATP which phosphorylates proteins, and phosphoadenosine phosphosulfate (PAPS) which is used as a percursor for protein sulfation. It is not known if these transport proteins are members of the DMT superfamily.

The sequenced NSTs are generally of about 320-340 amino acyl residues in length and exhibit 8-12 putative transmembrane α-helical spanners. An 8 TMS model has been presented by Kawakita et al. (1998) for the human UDP galactose transporter 1.

The generalized reaction catalyzed by NSTs is:

nucleotide-sugar (cytoplasm) + nucleotide (lumen) ⇌ nucleotide-sugar (lumen) + nucleotide (cytoplasm)

2.A.7.11 The UDP-Galactose:UMP Antiporter (UGA) Family

Nucleotide-sugar transporters (NSTs) are found in the Golgi apparatus and the endoplasmic reticulum of eukaryotic cells. Members of the family have been sequenced from yeast, protozoans and animals. Animals such as C. elegans possess many of these transporters. Humans have at least two closely related isoforms of the UDP-galactose:UMP exchange transporter.

NSTs generally appear to function by antiport mechanisms, exchanging a nucleotide-sugar for a nucleotide. Thus, CMP-sialic acid is exchanged for CMP; GDP-mannose is preferentially exchanged for GMP, and UDP-galactose and UDP-N-acetylglucosamine are exchanged for UMP (or possibly UDP). Other nucleotide sugars (e.g., GDP-fucose, UDP-xylose, UDP-glucose, UDP-N-acetylgalactosamine, etc.) may also be transported in exchange for various nucleotides, but their transporters have not been molecularly characterized. Each compound appears to be translocated by its own transport protein. Transport allows the compound, synthesized in the cytoplasm, to be exported to the lumen of the Golgi apparatus or the endoplasmic reticulum where it is used for the synthesis of glycoproteins and glycolipids. Comparable transport proteins exist for ATP which phosphorylates proteins, and phosphoadenosine phosphosulfate (PAPS) which is used as a percursor for protein sulfation. It is not known if these transport proteins are members of the DMT superfamily.

The sequenced NSTs are generally of about 320-340 amino acyl residues in length and exhibit 8-12 putative transmembrane α-helical spanners. An 8 TMS model has been presented by Kawakita et al. (1998) for the human UDP galactose transporter 1.

The generalized reaction catalyzed by NSTs is:

nucleotide-sugar (cytoplasm) + nucleotide (lumen) ⇌ nucleotide-sugar (lumen) + nucleotide (cytoplasm)

2.A.7.12 The CMP-Sialate:CMP Antiporter (CSA) Family

Nucleotide-sugar transporters (NSTs) are found in the Golgi apparatus and the endoplasmic reticulum of eukaryotic cells. Members of the family have been sequenced from yeast, protozoans and animals. Animals such as C. elegans possess many of these transporters. Humans have at least two closely related isoforms of the UDP-galactose:UMP exchange transporter.

NSTs generally appear to function by antiport mechanisms, exchanging a nucleotide-sugar for a nucleotide. Thus, CMP-sialic acid is exchanged for CMP; GDP-mannose is preferentially exchanged for GMP, and UDP-galactose and UDP-N-acetylglucosamine are exchanged for UMP (or possibly UDP). Other nucleotide sugars (e.g., GDP-fucose, UDP-xylose, UDP-glucose, UDP-N-acetylgalactosamine, etc.) may also be transported in exchange for various nucleotides, but their transporters have not been molecularly characterized. Each compound appears to be translocated by its own transport protein. Transport allows the compound, synthesized in the cytoplasm, to be exported to the lumen of the Golgi apparatus or the endoplasmic reticulum where it is used for the synthesis of glycoproteins and glycolipids. Comparable transport proteins exist for ATP which phosphorylates proteins, and phosphoadenosine phosphosulfate (PAPS) which is used as a percursor for protein sulfation. It is not known if these transport proteins are members of the DMT superfamily.

The sequenced NSTs are generally of about 320-340 amino acyl residues in length and exhibit 8-12 putative transmembrane α-helical spanners. An 8 TMS model has been presented by Kawakita et al. (1998) for the human UDP galactose transporter 1.

The generalized reaction catalyzed by NSTs is:

nucleotide-sugar (cytoplasm) + nucleotide (lumen) ⇌ nucleotide-sugar (lumen) + nucleotide (cytoplasm)

2.A.7.13 The GDP-Mannose:GMP Antiporter (GMA) Family

The yeast VRG4 protein, also called 'vanidate resistance protein', is a GDP-mannose transporter with the same size and topology as the other NSTs, but it shows very little sequence similarity with them. Only with the PSI-BLAST program with one iteration do these proteins exhibit apparent similarity. VRG4 is most similar to proteins in C. elegans, Leishmania donovani, Arabidopsis thaliana, and another S. cerevisiae protein reported to be of 249 aas (spP40027).

2.A.7.14 The Plant Organocation Permease (POP) Family

A single member of the POP family (AtPUP1) has been functionally characterized. It has been shown to transport adenine and cytosine with high affinity. Evidence concerning energy coupling suggested an H+ symport mechanism. Purine derivatives (e.g., hypoxanthine), phytohormones (e.g., zeatin and kinetin) and alkaloids (e.g., caffeine) proved to be competitive inhibitors suggesting that they may be transport substrates. In fact trans-zeatin (a cytokinin) has been shown to be taken up, probably by at least two systems (Cedzich et al. 2008). The order of inhibition of adenine uptake by a variety of purine derivatives, phytohormones and alkaloids was reported to be: adenine, kinetin, caffeine, cytosine, zeatin, hypoxanthine, cytidine, nicotine, kinetin riboside, adenosine, zeatin riboside and thymine (Williams and Miller, 2001). At least 15 members of this family have been sequenced from A. thaliana (Gillissen et al., 2000). Thus, AtPUP1 may be a broad specificity organocation transporter. Other family members have been reported to exhibit different affinities for nucleobases.

The generalized transport reaction probably catalyzed by AtPUP1 is:

Organocation (out) + H+ (out) → Organocation (in) + H+ (in)

2.A.7.15 The UDP-glucuronate/UDP-N-acetylgalactosamine Transporter (UGnT) Family

2.A.7.16 The GDP-fucose Transporter (GFT) Family

2.A.7.17 The Aromatic Amino Acid/Paraquat Exporter (ArAA/P-E) Family

The ArAA/PE family is a small family of proteobacterial proteins with 10 putative TMSs and sizes and sequences that most resemble the proteins of the DME family (2.A.7.3) within the DMT superfamily. One member of this family, YddG of E. coli and Salmonella typhimurium (<95% identical), have been functionally characterized (Santiviago et al., 2002; Doroshenko et al., 2007). They are efflux pumps for paraquat (methyl viologen) which is a hydrophilic, doubly charged, quaternary ammonium compound that can participate in a redox cycle that generates oxygen free radicals in the bacterial cell under aerobic conditions. YddG cannot pump out acriflavin, showing that it is fairly specific. It also exports aromatic amino acids. Therefore, it may not be a multidrug resistance pump. Paraquat resistance is also dependent on the major Salmonella porin, OmpD. Thus, YddG and OmpD are believed to function together in exporting paraquat to the external medium, but it is not known if this occurs in one or two steps (Santiviago et al., 2002).

The overall reaction catalyzed by YddG is:

Paraquat (in) → Paraquat (out).

2.A.7.18 The Choline Uptake Transporter (LicB-T) Family

A single functionally characterized secondary transporter, LicB of Haemophilus influenzae defines the LicB-T family (Fan et al., 2003). It has 292 aas and 10 putative TMSs.

LicB is a high-affinity choline permease that takes up choline under choline-limiting conditions. It is required for the use of exogenous choline for the synthesis of phosphorylcholine which is incorporated into the bacterium's lipopolysaccharide (LPS). It does not play a role in osmoprotection. Phosphorylcholine derivatized LPS contributes to H. influenzae's pathogenesis by mimicry of host cell molecules (Fan et al., 2003).

The overall reaction catalyzed by LicB is probably:

choline (out) + H+ (out) → choline (in) + H+ (in).

2.A.7.19 The Nucleobase Uptake Transporter (NBUT) Family

The allantoin permeases of Phaseolus vulgaris (French bean) and Arabidopsis thaliana have been shown to transport uracil and fluorouracil as well as allantoin (Schmidt et al., 2004). Arabidopsis has several paralogues. Distant homologues are present in Bacteroides thetaiotamicron (AAO77915) and Entamoeba histolyticia (EAL46705). These proteins have 10 putative TMSs and comprise a distinct family in the DMT superfamily.

2.A.7.20 The Chloroquine Resistance Transporter (PfCRT) Family

The Plasmodium falciparum chloroquine resistance protein (PfCRT) is a transporter as are its homologues in various species. In Plasmodium species it is localized to the intra-erythrocytic digestive vacuole. Mutations in this protein confer Verapamil-reversible chloroquine resistance to P. falciparum. The mutations in PfCRT give rise to increased compartment acidification. PfCRT-related changes in chloroquine response involve altered drug flux across the parasite degestive vacuole membrane. It has been concluded that PfCRT directly mediates efflux of chloroquine from the digrestive vacuole (Bray et al., 2005).

PfCRT is a 423 amino acyl protein with 10 putative TMSs, it probably catalyzes chloroquine quinine flux with H+ across the digestive vacuole membrane (Wellems, 2002). It is a member of the drug metabolite transporter (DMT) superfamily (TC #2.A.7) (Tran and Saier, 2004). In frog oocytes it has been reported to activate various endogenous transporters (Nessler et al., 2004). It transports a variety of qunoline drugs including quinine and quinidine. Mutations in TMSs 1, 4 and 9 alter drug specificity and determine levels of accumulation, suggesting that these TMSs play a role in substrate binding (Cooper et al., 2007). Chloroquine-resistance reversers are substrates for mutant PfCRTs (Lehane and Kirk, 2010).

2.A.7.21 The 5 TMS Bacterial/Archaeal Transporter-2 (BAT2) Family

The BAT2 family consists of 5 TMS proteins that resemble BAT family (2.A.7.2) proteins in size and topology, but show almost no sequence similarity with them.

2.A.7.22 The 4 TMS Small Multidrug Resistance-2 (SMR2) Family

The SMR2 family consists of 4 TMS proteins, most about 110-130 aas long, but some longer, that resemble the SMR family (2.A.7.1) proteins in size and topology. However, they show almost no sequence similarity. Not all of them have the conserved glutamate in TMS1. All close members of this family are from bacteria, but one distant member from Neurospora crassa has this domain N-terminal, fused to a CysT flavodoxin domain followed by a C-terminal radical SAM domain (Nicolet and Drennan, 2004). This protein (gi85104851) is reported to be 1061 aas long. Because this is the only protein in the database with this combination of fused domains, it could be artifactual. Another homologue from Frankia alni (419 aas; gi111220000) has a putative 9 TMS topology with a C-terminal 300 residue hydrophilic domain. Another protein, the TibA precursor glycoprotein adhesin/invasin of E. coli (336 aas; gi72166756) has 8 or 9 putative TMSs plus a C-terminal hydrophilic domain of nearly 100 residues. It may be distantly related to members of the DME family (2.A.7.3).

2.A.7.23 The Putative Tryptophan Efflux (Trp-E) Family

Expression of the Bacillus subtilis tryptophan biosynthetic genes trpEDCFBA and trpG, as well as a putative tryptophan transport gene (trpP), are regulated in response to tryptophan by the trp RNA-binding attenuation protein (TRAP). TRAP regulates expression of these genes by transcription attenuation and translation control mechanisms. TRAP and tryptophan also regulate translation of ycbK, a gene that encodes a protein of 312 aas and 10 TMSs, distantly related to members of the DMT superfamily (Yakhnin et al., 2006).

2.A.7.24 The Thiamine Pyrophosphate Transporter (TPPT) Family

This family includes a diverse group of proteins from all types of eukaryotes as well as prokaryotes. The only one with an assigned probable function is the Thi74 protein of yeast. These proteins have 10 TMSs in a 2 + 8 arrangement (possibly 2 + 4 + 4). No mechanistic details of the transport process are available.

The reaction believed to be catalyzed by Thi74 is:

TPP (out) → TPP (in).

2.A.7.25 The NIPA Mg2+ Uptake Permease (NIPA) Family

Mutations in the NIPA1(SPG6) gene of man, named for 'nonimprinted in Prader-Willi/Angelman' has been implicated in one form of autosomal dominant hereditary spastic paraplegia (HSP), a neurodegenerative disorder characterized by progressive lower limb spasticity and weakness. HSP comprises more than 30 genetic disorders whose predominant feature is a spastic gait. Mutations in at least six genes have been associated with autosomal dominant HSP including NIPA1(SPG6).

Reduced magnesium concentration enhances expression of NIPA1 suggesting a role in cellular magnesium metabolism. Indeed, NIPA1 mediates Mg2+ uptake that is electrogenic, voltage-dependent, and saturable with a Michaelis constant of 0.69 ± 0.21 mM when expressed in Xenopus oocytes (Goytain et al. 2007). Subcellular localization with immunofluorescence showed that endogenous NIPA1 protein associates with early endosomes and the cell surface in a variety of neuronal and epithelial cells. As expected of a magnesium-responsive gene, altered magnesium concentration leads to a redistribution between the endosomal compartment and the plasma membrane; high magnesium results in diminished cell surface NIPA1 whereas low magnesium leads to accumulation in early endosomes and recruitment to the plasma membrane. The mouse NIPA1 mutants, T39R and G100R, corresponding to the respective human mutants, showed a loss of function when expressed in oocytes and altered trafficking in transfected COS7 cells. NIPA1 seems to encode a Mg2+ transporter, and the loss of function of NIPA1(SPG6) due to abnormal trafficking of the mutated protein provides the basis of the HSP phenotype (Goytain et al. 2007).

NIPA has nine putative TMSs. Its mechanism of action is not known. It could be a channel or a carrier, and its energy dependency has not been studied. Homologues are found in a wide variety of animals, plants, and fungi. However, this family is clearly a member of the DMT superfamily (M. H. Saier, unpublished results).

The transport reaction catalyzed by NIPA is:

Mg2+ (out) → Mg2+ (in)

2.A.7.26 The 4 TMS Small Multidrug Resistance-3 (SMR3) Family

YnfA is a 108 aa E. coli protein with 4 established TMSs and both the N- and C-termini in the periplasm (Drew et al., 2002). Its homologues are found in a broad range of Gram-negative and Gram-positive bacteria as well as archaea and eukaryotes. The sizes of bacterial homologues range from 98 aas to 132 aas, with a few exceptions. Plant proteins can be as large as 197aas. The first two TMSs are homologous to the second two in these 4 TMS proteins. A Methanosarciniae mazei homologue of 94 aas and a Geobacillus kaustophilus homologue of 104 aas have only 2 TMSs with 30 residue extensions C- and N-terminal, respectively. No functional data are available for any of its homologues. This family is the YnfA UPF0060 family.

2.A.7.27 The Ca2+ Homeostasis Protein (Csg2) Family

2.A.7.29 The Uncharacterized DMT-1 (U-DMT1) Family

2.A.7.30 The Uncharacterized DMT-2 (U-DMT2) Family

2.A.7.31 The Uncharacterized DMT-3 (U-DMT3) Family